Organism: Desulforudis audaxviator (strain MP104C)

Sub-pathway: isopentenyl diphosphate from 1-deoxy-D-xylulose 5-phosphate
Step 1 of 6: 1-deoxy-D-xylulose 5-phosphate reductoisomerase, gene dxr (Daud_0615), UniProt B1I2I8, EC 1.1.1.267
  1-deoxy-D-xylulose 5-phosphate + NADPH + H(+) => 2-C-methyl-D-erythritol 4-phosphate + NADP(+) [RHEA:13717]
  Cofactors: Mg(2+), Mn(2+)
  Function: Catalyzes the NADPH-dependent rearrangement and reduction of 1-deoxy-D-xylulose-5-phosphate (DXP) to 2-C-methyl-D-erythritol 4-phosphate (MEP).
  Evidence for the pathway: by sequence model
Step 2 of 6: Bifunctional enzyme IspD/IspF, gene ispDF (Daud_0186), UniProt B1I0S9, EC 2.7.7.60, 4.6.1.12
  2-C-methyl-D-erythritol 4-phosphate + CTP + H(+) = 4-CDP-2-C-methyl-D-erythritol + diphosphate [RHEA:13429]
  4-CDP-2-C-methyl-D-erythritol 2-phosphate = 2-C-methyl-D-erythritol 2,4-cyclic diphosphate + CMP [RHEA:23864]
  Cofactors: a divalent metal cation
  Evidence for the pathway: by sequence model
Step 4 of 6: Bifunctional enzyme IspD/IspF, gene ispDF (Daud_0186), UniProt B1I0S9, EC 2.7.7.60, 4.6.1.12
  2-C-methyl-D-erythritol 4-phosphate + CTP + H(+) = 4-CDP-2-C-methyl-D-erythritol + diphosphate [RHEA:13429]
  4-CDP-2-C-methyl-D-erythritol 2-phosphate = 2-C-methyl-D-erythritol 2,4-cyclic diphosphate + CMP [RHEA:23864]
  Cofactors: a divalent metal cation
  Function: Bifunctional enzyme that catalyzes the formation of 4-diphosphocytidyl-2-C-methyl-D-erythritol from CTP and 2-C-methyl-D-erythritol 4-phosphate (MEP) (IspD), and catalyzes the conversion of 4-diphosphocytidyl-2-C-methyl-D-erythritol 2-phosphate (CDP-ME2P) to 2-C-methyl-D-erythritol 2,4-cyclodiphosphate (ME-CPP) with a corresponding release of cytidine 5-monophosphate (CMP) (IspF).
  Evidence for the pathway: by sequence model

Pathway: isopentenyl diphosphate biosynthesis via DXP pathway (isoprenoid biosynthesis) in Desulforudis audaxviator (strain MP104C).
